ELK4: pathway-derived functional interactions
Reactome functional interaction network. Organism: Homo sapiens.

ELK4 acts on [expression control] ARF4, BCL2L12, EGR1, EGR2, FOS, IER2, ING4, IRF3, JUNB, MCL1, MED17, MIDEAS, NFX1, NOP53, NR1H2, NR4A1, NSUN2, ODF2, SIRT6, SRD5A1, TADA3, TLE4, TMBIM6, UNC45B, VPS72, ZNF335, ZNF384, ZNF408, ZNF696.
ELK4 is acted on by [activation] MAPK11, MAPK14.
ELK4 is acted on by [catalysis] MAPK15, MAPK3, MAPK6, MAPK7.